An enzyme

Reaction
  Adds an alpha-D-arabinofuranosyl group from trans,octacis-decaprenylphospho-beta-D-arabinofuranose at the 3-O-position of an alpha-(1->5)-arabinofuranan chain attached to a beta-(1->5)-galactofuranan chain

Pathways
  Lipoarabinomannan (LAM) biosynthesis (map00571)
  Arabinogalactan biosynthesis - Mycobacterium (map00572)

Name of this enzyme: arabinofuranan 3-O-arabinosyltransferase
EC 2.4.2.47
Class: Transferases > Glycosyltransferases > Pentosyltransferases
Systematic name: alpha-(1->5)-arabinofuranan:trans,octacis-decaprenylphospho-beta-D-arabinofuranose 3-O-alpha-D-arabinofuranosyltransferase
Also called: AftC

Comment
  Isolated from Mycobacterium smegmatis. Involved in the formation of the cell wall in mycobacteria.

Orthologs
  arabinofuranan 3-O-arabinosyltransferase (aftC, K16647)

History
  EC 2.4.2.47 created 2012

References
  Birch HL et al. Biosynthesis of mycobacterial arabinogalactan: identification of a novel alpha(1-->3) arabinofuranosyltransferase. Mol Microbiol 69:1191-206 (2008) PMID:18627460
  Zhang J et al. Reconstitution of functional mycobacterial arabinosyltransferase AftC proteoliposome and assessment of decaprenylphosphorylarabinose analogues as arabinofuranosyl donors. ACS Chem Biol 6:819-28 (2011) PMID:21595486
